RHEA:69831: campestanol + reduced [NADPH--hemoprotein reductase] + O2 = 6-deoxycathasterone + oxidized [NADPH--hemoprotein reductase] + H2O + H(+)

Left side:
- campestanol: CHEBI:36799; formula C28H50O, charge 0; SMILES CC(C)[C@H](C)CC[C@@H](C)[C@H]1CC[C@H]2[C@@H]3CC[C@H]4C[C@@H](O)CC[C@]4(C)[C@H]3CC[C@]12C
- reduced [NADPH--hemoprotein reductase]: GENERIC:11964; reactive part FMNH2 (CHEBI:57618)
- O2 [dioxygen]: CHEBI:15379; formula O2, charge 0; SMILES O=O
Right side:
- 6-deoxycathasterone: CHEBI:20714; formula C28H50O2, charge 0; SMILES CC(C)[C@H](C)C[C@H](O)[C@@H](C)[C@H]1CC[C@H]2[C@@H]3CC[C@H]4C[C@@H](O)CC[C@]4(C)[C@H]3CC[C@]12C
- oxidized [NADPH--hemoprotein reductase]: GENERIC:11965; reactive part FMN (CHEBI:58210)
- H2O [water]: CHEBI:15377; formula H2O, charge 0; SMILES O
- H(+) [hydron]: CHEBI:15378; formula H, charge 1; SMILES [H+]
Reaction SMILES (left to right): [H][C@@]12CC[C@]3([H])[C@]([H])(CC[C@@]4(C)[C@@]3([H])CC[C@]4([H])[C@H](C)CC[C@@H](C)C(C)C)[C@@]1(C)CC[C@H](O)C2.CC1=C(C)C=C2C(=C1)NC1=C(NC(=O)NC1=O)N2C[C@H](O)[C@H](O)[C@H](O)COP(=O)([O-])[O-].O=O>>[H][C@@]12CC[C@]3([H])[C@]([H])(CC[C@@]4(C)[C@@]3([H])CC[C@]4([H])[C@H](C)[C@@H](O)C[C@@H](C)C(C)C)[C@@]1(C)CC[C@H](O)C2.CC1=C(C)C=C2C(=C1)/N=C1/C(=O)[N-]C(=O)N=C1N2C[C@H](O)[C@H](O)[C@H](O)COP(=O)([O-])[O-].[H]O[H].[H+]
Status: approved, chemically balanced.
Gene Ontology function: GO:0160191 steroid 22S-hydroxylase activity
Cross-references: MetaCyc RXN-773; KEGG R07454
Specific form of: a C28-steroid + reduced [NADPH--hemoprotein reductase] + O2 = a (22S)-22-hydroxy C28-steroid + oxidized [NADPH--hemoprotein reductase] + H2O + H(+) (RHEA:70063)

Enzymes curated in Swiss-Prot (4 proteins, 4 organisms):
- Arabidopsis thaliana (Mouse-ear cress): CYP90B1, Steroid (22S)-hydroxylase (O64989; physiological direction left-to-right; experimental; PMID:16460510, PMID:9490746)
- Brachypodium distachyon (Purple false brome) (Trachynia distachya): CYP90B1, Steroid (22S)-hydroxylase (I1H7R8; physiological direction left-to-right; experimental; PMID:32146811)
- Oryza sativa subsp. japonica (Rice): CYP90B2, Steroid (22S)-hydroxylase (Q5CCK3; physiological direction left-to-right; experimental; PMID:16369540)
- Oryza sativa subsp. indica (Rice): CYP90B2, Steroid (22S)-hydroxylase (B8AJL3; physiological direction left-to-right; by similarity)

Literature: PMID:16460510
